# esterase
KEGG ortholog K01175
Symbol: ybfF
EC: 3.1.-.-

Functional classification:
  KEGG Orthology (KO) > Not Included in Pathway or Brite > Unclassified: metabolism > Enzymes with EC numbers

Genes in model organisms:
  Escherichia coli K-12 MG1655: ybfF

Cross-references:
  COG: COG0596

References:
  Park SY et al. High-resolution structure of ybfF from Escherichia coli K12: a unique substrate-binding crevice generated by domain arrangement. J Mol Biol 376:1426-37 (2008) doi:10.1016/j.jmb.2007.12.062
